psd, phosphatidylserine decarboxylase (Escherichia coli K-12)
============================================================

Lipid-related gene in the LIPID MAPS Proteome Database (LMP007551). Gene ID 948673. UniProt P0A8K1.

Synonyms: ECK4156; JW4121
Summary: N-terminal of alpha subunit (Ser254) is midified to pyruvic acid, a point mutation here results in reduced processing. [More information is available at EcoGene: EG10775]. This subunit contains the pyruvate prosthetic group. [More information is available at EcoCyc: EG10775].
Biophysicochemical Properties: pH dependence: Optimum pH is 6.5-7.5. {ECO:0000269 PubMed:4598120};
Catalytic Activity: Phosphatidyl-L-serine = phosphatidylethanolamine + CO(2). {ECO:0000269 PubMed:4598120}.
Cofactor: Name=pyruvoyl group; Xref=ChEBI:CHEBI:45360; Evidence={ECO:0000269 PubMed:3042771};
Enzyme Regulation: Inhibited by ionic detergents such as Barlox- 12, an amine oxide, and sodium dodecyl sulfate. {ECO:0000269 PubMed:4598120}.
Pathway: Phospholipid metabolism; phosphatidylethanolamine biosynthesis; phosphatidylethanolamine from CDP-diacylglycerol: step 2/2. {ECO:0000269 PubMed:4598120}.
Ptm: Is synthesized initially as an inactive proenzyme, which is activated by cleavage to produce a beta chain and an alpha chain. {ECO:0000269 PubMed:3042771}.
Similarity: Belongs to the phosphatidylserine decarboxylase family. Type 1 subfamily. {ECO:0000305}.
Subcellular Location: Cell membrane {ECO:0000269 PubMed:4598120}; Peripheral membrane protein {ECO:0000269 PubMed:4598120}.
Subunit: Multimer of the heterodimer. {ECO:0000269 PubMed:3042771}.
KEGG pathways: Glycerophospholipid metabolism; Metabolic pathways; Phosphatidylethanolamine (PE) biosynthesis, PA => PS => PE
GO function: phosphatidylserine decarboxylase activity (IDA)
GO process: phosphatidylethanolamine biosynthetic process (IEA); phospholipid biosynthetic process (IDA)
GO component: plasma membrane (IEA)
Domains: Phosphatidylserine decarboxylase-related